LAMB2: pathway-derived functional interactions
Reactome functional interaction network. Organism: Homo sapiens.

- LAMB2 acts on [catalysis, same complex] FYN.
- LAMB2 acts on and is acted on by [activation, catalysis, same complex, shared input] FAM20C.
- LAMB2 is acted on by [activation] FAM20A.
- LAMB2 is acted on by [catalysis, same complex, shared input] PTK2, PTK2B.
- LAMB2 is functionally linked, without direction, to [same complex, shared input] ACTB, ACTBL2, ACTG1, ACTN1, ACTN2, ACTN4, AGRN, CAV1, DMBT1, FLNA, FLNB, HSPG2, ITGA1, ITGA10, ITGA11, ITGA2, ITGA2B, ITGA3, ITGA4, ITGA5, ITGA6, ITGA7, ITGA8, ITGA9, ITGAD, ITGAE, ITGAL, ITGAM, ITGAV, ITGAX, ITGB1, ITGB2, ITGB4, ITGB5, ITGB6, ITGB7, ITGB8, ITGBL1, NID1, NID2, NTN4, VCL.
- LAMB2 is functionally linked, without direction, to [same complex] COL10A1, COL11A1, COL11A2, COL12A1, COL13A1, COL14A1, COL15A1, COL16A1, COL17A1, COL1A1, COL1A2, COL20A1, COL27A1, COL2A1, COL3A1, COL4A1, COL4A2, COL4A3, COL4A4, COL4A5, COL4A6, COL5A1, COL5A2, COL5A3, COL6A1, COL6A2, COL6A3, COL8A1, COL8A2, COL9A1, COL9A2, COL9A3, FN1, LAMA1, LAMA2, LAMA3, LAMA4, LAMA5, LAMC1, LAMC2, LAMC3.
- LAMB2 is functionally linked, without direction, to [shared input] LIMS1, PARVA, PARVB.